Prss21 (MGI:MGI:1916698)
Organism: Mus musculus
Type: Gene Ontology causal activity model

Annotated activities:
- Prss21 acts causally upstream of or within spermatogenesis [author statement supported by traceable reference: PMID 11231276]
- Prss21 has serine-type endopeptidase activity [direct assay: PMID 11861648]
- Prss21 has serine-type peptidase activity [sequence orthology: PMID 11231276]
Other statements:
- Prss21 (located in membrane (part of sperm)) [direct assay: PMID 23943622]
- Prss21 (located in membrane) [direct assay: PMID 11861648]